Cxxc4 (MGI:MGI:2442112)
Organism: Mus musculus
Type: Gene Ontology causal activity model

Annotated activities:
- Cxxc4 acts causally upstream of or within Wnt signaling pathway [PMID 11113207]
- Cxxc4 has protein binding; input Tet3 [PMID 23690950]
Other statements:
- Cxxc4 (located in cytoplasm) [PMID 11113207]
- Cxxc4 (located in cytoplasmic vesicle) [PMID 11113207]
- Cxxc4 (located in nucleus (part of myoblast)) [PMID 23690950]